Curated chemical-gene interactions, Comparative Toxicogenomics Database
Organism: Homo sapiens

The compound results in increased activity of protein:
- PPARG (PMID 21847688)

Interactions in context:
- the compound inhibits the reaction [Tetradecanoylphorbol Acetate results in increased phosphorylation of AKT1 protein] (PMID 25590691)
- the compound inhibits the reaction [Tetradecanoylphorbol Acetate results in increased expression of MUC5AC mRNA] (PMID 25590691)
- the compound inhibits the reaction [Tetradecanoylphorbol Acetate results in increased phosphorylation of and results in increased degradation of NFKBIA protein] (PMID 25590691)
- the compound inhibits the reaction [Tetradecanoylphorbol Acetate results in increased phosphorylation of RELA protein] (PMID 25590691)

Compound: platyconic acid (MeSH C576414)
